Reaction: L-proline [side 1] + Na(+) [side 2] + L-isoleucine [side 2] = L-proline [side 2] + Na(+) [side 1] + L-isoleucine [side 1]
Mass and charge balanced. Transport between compartments.
Compounds:
- L-proline (MNXM114; chebi:60039), C5H9NO2, charge 0, SMILES O=C([O-])[C@@H]1CCC[NH2+]1
- Na(+) (MNXM27; chebi:29101), Na, charge 1, SMILES [Na+]
- L-isoleucine (MNXM728337; chebi:58045), C6H13NO2, charge 0, SMILES CC[C@H](C)[C@H]([NH3+])C(=O)[O-]

The same reaction in each source database:
- BiGG: L-Isoleucine [cytosol] + Sodium [cytosol] + L-Proline [extracellular] = L-Proline [cytosol] + L-Isoleucine [extracellular] + Sodium [extracellular]
- VMH: Sodium [extracellular] + L-isoleucine [extracellular] + L-proline [cytosol] => Sodium [cytosol] + L-isoleucine [cytosol] + L-proline [extracellular]

Names: Y+LAT2 Utilized transport

Source identifiers: BiGG r1907, VMH r1907
MetaNetX MNXR105819
